Codeinone (cpd03681) in ModelSEED biochemistry

formula C18H20NO3, charge 1, mass 297.0; SMILES COc1ccc2c3c1O[C@H]1C(=O)C=C[C@H]4[C@@H](C2)[NH+](C)CC[C@]314; InChIKey XYYVYLMBEZUESM-CMKMFDCUSA-O

Synonyms: (5alpha)-7,8-Didehydro-4,5-epoxy-3-methoxy-17-methylmorphinan-6-one; 3-methoxy-17-methyl-7,8-didehydro-4,5alpha-epoxymorphinan-17-ium-6-one; 7,8-Didehydro-4,5-epoxy-3-methoxy-17-methoxy-(5_)-morphinan-6-one; codeinone cation

KEGG C06171; MetaCyc CODEINONE; ChEBI 58473

Formed in:
- NADP + Codeine <=> NADPH + H+ + Codeinone (rxn03473, EC 1.1.1.247)
Consumed in:
- Codeinone <=> Neopinone (rxn03474)